Relations between molecules in a Homo sapiens pathway from PathBank.
Pathway Commons derived these pairs by rule from the database's reactions. Any PMIDs belong to those reactions, and may not test the pair.

- ATP is used to produce adenosine 5'-monophosphate, diphosphate(4-).

Genes (0): 
Small molecules (3): ATP; adenosine 5'-monophosphate; diphosphate(4-)

Pathway: Emtricitabine Action Pathway